TGFB signaling pathway and its regulation by ubiqutination TGFB released from the LTBP1 complex binds to TGFB receptor II (TGFBRII) and initiates transphosphorylation and activation of the associated TGFB receptor I (TGFBRI)
Ubiquitin Ligases Involved in the Regulation of Wnt, TGF-β, and Notch Signaling Pathways and Their Roles in Mouse Development and Homeostasis. Nikol Baloghova, et al. Genes (Basel). 2019 Oct;10(10):815. PMC6826584, F4

The TGF-β signaling pathway and its regulation by ubiqutination TGF-β released from the LTBP1 complex binds to TGF-β receptor II (TGF-βRII) and initiates transphosphorylation and activation of the associated TGF-β receptor I (TGF-βRI). The fully activated receptor transduces the signal to downstream factors belonging to the family of r-Smad (regulatory-Small mothers against decapentaplegic) transcription factors—Smad2 and Smad3. Smad2/3 form a trimer complex with Smad4 (co-Smad), translocate to the nucleus, and initiate transcription of TGF-β target genes. For details see the text.

Possible Homo sapiens genes, matched automatically to the figure's text: LTBP1, LAP, FAF1, HGS, NEDD4L, SMAD4, SMAD2, SMAD3, MYCBP2, WWP1, TRIM33, SMURF2, SMURF1, SKP2, ITCH, SMAD7, MIXL1, GSC, HEY1
